Relations of Homo sapiens CPT1B in HumanCyc, through Pathway Commons
The pairs below are inferred automatically from reactions and complexes. Any citations are for those, not for the pair itself.

CPT1B catalyses a step that follows the step catalysed by AANAT [PMID 44, 3955080, 7551818, 7977144, 8214594, 8491807 and 32 more]; ABHD5 [PMID 9344464]; ACAA1 [PMID 9344464]; ACAT1 [PMID 9344464, 17371050]; ACAT2 [PMID 44, 3955080, 7551818, 7977144, 8214594, 8491807 and 30 more]; ACOT1 [PMID 9344464, 16940157]; ACOT12 [PMID 44, 3955080, 6109001, 7551818, 7977144, 8214594 and 32 more]; ACOT2 [PMID 9344464, 16940157]; ACOT4 [PMID 9344464, 16940157]; ACOT7 [PMID 9344464]; ACOT8 [PMID 9344464]; ACOT9 [PMID 9344464]; ACSBG1 [PMID 9344464]; ACSBG2 [PMID 9344464]; ACSL1 [PMID 44, 1531127, 1988962, 3955080, 7551818, 7977144 and 41 more]; AGPAT1 [PMID 44, 838734, 3955080, 7551818, 7977144, 8214594 and 30 more]; AGPAT2 [PMID 44, 3955080, 7551818, 7977144, 8214594, 8491807 and 29 more]; AGPAT3 [PMID 9344464]; AGPAT4 [PMID 44, 3955080, 6361812, 7551818, 7977144, 8132483 and 32 more]; AGPAT5 [PMID 44, 3955080, 7551818, 7977144, 8214594, 8491807 and 29 more]; ALAS1 [PMID 2095458, 9344464]; ALAS2 [PMID 2095458, 9344464]; AWAT1 [PMID 9344464]; AWAT2 [PMID 9344464]; BAAT [PMID 44, 1988962, 3955080, 7551818, 7977144, 8214594 and 43 more].
CPT1B catalyses a step that follows the step catalysed by BBOX1 [PMID 44, 1988962, 3955080, 7551818, 7977144, 8214594 and 32 more]; CERS1 [PMID 9344464, 9872981]; CERS2 [PMID 9344464, 18165233, 20110363]; CERS3 [PMID 9344464, 22038835]; CERS4 [PMID 9344464, 12912983]; CERS5 [PMID 9344464, 16100120]; CERS6 [PMID 9344464, 15823095, 25295788]; CHAT [PMID 44, 3955080, 7551818, 7977144, 8214594, 8491807 and 30 more]; CLYBL [PMID 9344464, 24334609]; COASY [PMID 44, 3955080, 7551818, 7977144, 8214594, 8491807 and 30 more]; CRAT [PMID 9344464, 12526798]; CROT [PMID 9344464, 10486279]; DGAT1 [PMID 44, 3955080, 7551818, 7977144, 8214594, 8491807 and 30 more]; DGAT2 [PMID 44, 3955080, 7551818, 7977144, 8214594, 8491807 and 30 more]; DLAT [PMID 2198287, 9344464]; ELOVL1 [PMID 9344464, 23689133]; ELOVL2 [PMID 6361812, 8132483, 9344464, 12371743, 14598172, 18175080 and 1 more]; ELOVL4 [PMID 44, 3955080, 7551818, 7977144, 8214594, 8491807 and 32 more]; ELOVL5 [PMID 6361812, 8132483, 9344464, 10970790, 14598172, 18175080 and 1 more]; ELOVL6 [PMID 6361812, 8132483, 9344464, 11567032, 14598172, 18175080 and 1 more]; ELOVL7 [PMID 9344464, 21959040]; FAR1 [PMID 9344464, 15220348]; FAR2 [PMID 9344464]; FASN [PMID 44, 1988962, 2669958, 3955080, 7551818, 7567999 and 34 more]; GCAT [PMID 9344464].
CPT1B catalyses a step that follows the step catalysed by GLYAT [PMID 9344464]; GLYATL1 [PMID 9344464]; GLYATL2 [PMID 9344464]; GNPAT [PMID 44, 3955080, 7551818, 7977144, 8214594, 8491807 and 31 more]; GNPNAT1 [PMID 44, 3955080, 7551818, 7977144, 8214594, 8491807 and 29 more]; GPAM [PMID 9344464]; GPAT2 [PMID 9344464]; GPAT3 [PMID 9344464]; GPAT4 [PMID 44, 3955080, 7551818, 7977144, 8214594, 8491807 and 29 more]; HGSNAT [PMID 9344464]; HIBCH [PMID 44, 3955080, 7551818, 7977144, 8214594, 8491807 and 31 more]; HMGCR [PMID 44, 3955080, 6833883, 7551818, 7977144, 8214594 and 33 more]; HMGCS1 [PMID 44, 1358203, 3955080, 7551818, 7913309, 7977144 and 31 more]; HMGCS2 [PMID 44, 1358203, 3955080, 7551818, 7893153, 7977144 and 31 more]; KAT2A [PMID 9344464, 29211711]; LCLAT1 [PMID 9344464]; LPCAT1 [PMID 9344464]; LPCAT2 [PMID 9344464]; LPCAT3 [PMID 9344464]; LPCAT4 [PMID 9344464]; LRAT [PMID 9344464]; MBOAT1 [PMID 9344464]; MBOAT2 [PMID 6361812, 8132483, 9344464, 14598172, 18175080, 20591710]; MBOAT7 [PMID 6361812, 8132483, 9344464, 14598172, 18175080, 20591710]; MOGAT1 [PMID 44, 3955080, 7551818, 7977144, 8214594, 8491807 and 29 more].
CPT1B catalyses a step that follows the step catalysed by MOGAT2 [PMID 44, 3955080, 7551818, 7977144, 8214594, 8491807 and 29 more]; MOGAT3 [PMID 9344464]; NAA20 [PMID 9344464, 18570629]; NAA25 [PMID 9344464, 18570629]; NAGS [PMID 7126172, 9344464]; NAT1 [PMID 9344464]; NAT2 [PMID 9344464]; NAT8 [PMID 9344464]; NMT1 [PMID 9344464]; NMT2 [PMID 9344464]; SAT1 [PMID 44, 3955080, 7551818, 7873553, 7977144, 8214594 and 31 more]; SAT2 [PMID 44, 3955080, 7551818, 7977144, 8214594, 8491807 and 30 more]; SLC27A2 [PMID 44, 3955080, 7551818, 7977144, 8214594, 8491807 and 34 more]; SOAT1 [PMID 44, 3955080, 7551818, 7977144, 8214594, 8407899 and 33 more]; SOAT2 [PMID 44, 3955080, 7551818, 7977144, 8214594, 8491807 and 30 more]; SPTLC1 [PMID 44, 3955080, 7551818, 7977144, 8214594, 8491807 and 30 more]; SPTLC2 [PMID 44, 3955080, 7551818, 7977144, 8214594, 8491807 and 30 more]; SPTLC3 [PMID 9344464, 9363775]; SPTSSA [PMID 9344464, 9363775]; VDAC1 [PMID 9344464]; VDAC2 [PMID 9344464]; VDAC3 [PMID 9344464].
CPT1B catalyses a step that precedes the step catalysed by AACS [PMID 44, 1988962, 3955080, 7061490, 7551818, 7977144 and 42 more]; ABHD14B [PMID 9344464, 31478652]; ACAA1 [PMID 6766863, 9344464, 11330072]; ACAA2 [PMID 9344464, 18371312]; ACAT1 [PMID 5725512, 9344464, 17371050]; ACAT2 [PMID 44, 1988962, 3955080, 7551818, 7977144, 8214594 and 32 more]; ACLY [PMID 44, 1371749, 1988962, 2295639, 3955080, 7551818 and 46 more]; ACSBG1 [PMID 9344464, 9691089, 10954726, 11356169, 11790793, 12975357 and 4 more]; ACSBG2 [PMID 44, 1988962, 3955080, 7551818, 7977144, 8214594 and 42 more]; ACSF3 [PMID 9344464, 21846720]; ACSL1 [PMID 44, 1531127, 1988962, 3955080, 7551818, 7977144 and 42 more]; ACSL3 [PMID 44, 1531127, 1988962, 3955080, 7551818, 7977144 and 46 more]; ACSL6 [PMID 9344464, 9691089, 10548543, 11356169, 11790793, 14517221 and 5 more]; ACSM1 [PMID 9344464, 10434065, 11470804]; ACSM3 [PMID 9344464]; ACSM4 [PMID 9344464]; ACSM5 [PMID 9344464]; ACSM6 [PMID 9344464]; ACSS1 [PMID 9344464]; ACSS2 [PMID 44, 1988962, 3955080, 7551818, 7977144, 8214594 and 39 more]; ACSS3 [PMID 9344464]; ALDH1B1 [PMID 9344464]; ALDH3A1 [PMID 44, 1988962, 3955080, 6884990, 7551818, 7977144 and 33 more]; ALDH3B1 [PMID 44, 1988962, 3955080, 6884990, 7551818, 7977144 and 33 more]; ALDH3B2 [PMID 44, 1988962, 3955080, 6884990, 7551818, 7977144 and 33 more].
CPT1B catalyses a step that precedes the step catalysed by ALDH6A1 [PMID 1527093, 9344464, 10947204]; AWAT1 [PMID 9344464]; AWAT2 [PMID 9344464]; BCKDHA [PMID 2365818, 3718468, 9344464, 9621512]; BCKDHB [PMID 2365818, 3718468, 9344464, 9621512]; CRAT [PMID 9344464, 12526798]; CROT [PMID 9344464, 10486279]; DBT [PMID 2365818, 3718468, 9344464, 9621512]; DHTKD1 [PMID 9344464, 23141293]; DLD [PMID 2365818, 3718468, 9344464, 9621512]; FAR1 [PMID 9344464, 15220348]; FAR2 [PMID 9344464]; GNPAT [PMID 9344464, 9536089]; HADHB [PMID 7639525, 9344464]; SCP2 [PMID 9344464, 10706581]; SLC27A2 [PMID 44, 1988962, 3955080, 7551818, 7977144, 8214594 and 48 more]; SLC27A4 [PMID 9, 44, 2009, 1988962, 3955080, 7551818 and 41 more]; SLC27A5 [PMID 44, 1988962, 3955080, 7551818, 7977144, 8214594 and 44 more]; SOAT1 [PMID 9020103, 9344464, 9857049]; SOAT2 [PMID 9344464, 9756920].
CPT1B controls consumption of (R)-carnitine [PMID 44, 1988962, 3955080, 7551818, 7977144, 8214594 and 31 more]; palmitoyl-CoA(4-) [PMID 1988962, 9344464, 9691089, 11356169, 11790793, 14517221 and 2 more].
CPT1B controls production of O-palmitoyl-L-carnitine [PMID 1988962, 9344464, 9691089, 11356169, 11790793, 14517221 and 2 more]; coenzyme A(4-) [PMID 44, 1988962, 3955080, 7551818, 7977144, 8214594 and 37 more].